SIN3-ING1b complex I

Organism: Homo sapiens

Subunits:
AT-rich interactive domain-containing protein 4B (ARID4B, UniProt Q4LE39). Acts as a transcriptional repressor. May function in the assembly and/or enzymatic activity of the Sin3A corepressor complex or in mediating interactions between the complex and other regulatory complexes.
Histone deacetylase 1 (HDAC1, UniProt Q13547), EC 3.5.1.98. Responsible for the deacetylation of lysine residues on the N-terminal part of the core histones (H2A, H2B, H3 and H4). Histone deacetylation gives a tag for epigenetic repression and plays an important role in transcriptional regulation, cell cycle progression and developmental events. Histone deacetylases act via the formation of large multiprotein complexes. Deacetylates SP proteins, SP1 and SP3, and regulates their function. Component of the BRG1-RB1-HDAC1 complex, which negatively regulates the CREST-mediated transcription in resting neurons. Upon calcium stimulation, HDAC1 is released from the complex and CREBBP is recruited, which facilitates transcriptional activation. Deacetylates TSHZ3 and regulates its transcriptional repressor activity. Deacetylates 'Lys-310' in RELA and thereby inhibits the transcriptional activity of NF-kappa-B. Deacetylates NR1D2 and abrogates the effect of KAT5-mediated relieving of NR1D2 transcription repression activity. Component of a RCOR/GFI/KDM1A/HDAC complex that suppresses, via histone deacetylase (HDAC) recruitment, a number of genes implicated in multilineage blood cell development. Involved in CIART-mediated transcriptional repression of the circadian transcriptional activator: CLOCK-ARNTL/BMAL1 heterodimer. Required for the transcriptional repression of circadian target genes, such as PER1, mediated by the large PER complex or CRY1 through histone deacetylation.
Histone deacetylase 2 (HDAC2, UniProt Q92769), EC 3.5.1.98. Forms transcriptional repressor complexes by associating with MAD, SIN3, YY1 and N-COR. Interacts in the late S-phase of DNA-replication with DNMT1 in the other transcriptional repressor complex composed of DNMT1, DMAP1, PCNA, CAF1. Deacetylates TSHZ3 and regulates its transcriptional repressor activity
Inhibitor of growth protein 1 (ING1, UniProt Q9UK53). Cooperates with p53/TP53 in the negative regulatory pathway of cell growth by modulating p53-dependent transcriptional activation. Implicated as a tumor suppressor gene.
Histone-binding protein RBBP4 (RBBP4, UniProt Q09028). Core histone-binding subunit that may target chromatin assembly factors, chromatin remodeling factors and histone deacetylases to their histone substrates in a manner that is regulated by nucleosomal DNA. Component of several complexes which regulate chromatin metabolism. These include the chromatin assembly factor 1 (CAF-1) complex, which is required for chromatin assembly following DNA replication and DNA repair; the core histone deacetylase (HDAC) complex, which promotes histone deacetylation and consequent transcriptional repression; the nucleosome remodeling and histone deacetylase complex (the NuRD complex), which promotes transcriptional repression by histone deacetylation and nucleosome remodeling; the PRC2/EED-EZH2 complex, which promotes repression of homeotic genes during development; and the NURF (nucleosome remodeling factor) complex.
Histone-binding protein RBBP7 (RBBP7, UniProt Q16576). Core histone-binding subunit that may target chromatin remodeling factors, histone acetyltransferases and histone deacetylases to their histone substrates in a manner that is regulated by nucleosomal DNA. Component of several complexes which regulate chromatin metabolism. These include the type B histone acetyltransferase (HAT) complex, which is required for chromatin assembly following DNA replication; the core histone deacetylase (HDAC) complex, which promotes histone deacetylation and consequent transcriptional repression; the nucleosome remodeling and histone deacetylase complex (the NuRD complex), which promotes transcriptional repression by histone deacetylation and nucleosome remodeling; and the PRC2/EED-EZH2 complex, which promotes repression of homeotic genes during development; and the NURF (nucleosome remodeling factor) complex.
Histone deacetylase complex subunit SAP18 (SAP18, UniProt O00422). Component of the SIN3-repressing complex. Enhances the ability of SIN3-HDAC1-mediated transcriptional repression. When tethered to the promoter, it can direct the formation of a repressive complex to core histone proteins. Auxiliary component of the splicing-dependent multiprotein exon junction complex (EJC) deposited at splice junction on mRNAs. The EJC is a dynamic structure consisting of core proteins and several peripheral nuclear and cytoplasmic associated factors that join the complex only transiently either during EJC assembly or during subsequent mRNA metabolism. Component of the ASAP and PSAP complexes which bind RNA in a sequence-independent manner and are proposed to be recruited to the EJC prior to or during the splicing process and to regulate specific excision of introns in specific transcription subsets. The ASAP complex can inhibit mRNA processing during in vitro splicing reactions. The ASAP complex promotes apoptosis and is disassembled after induction of apoptosis. Involved in the splicing modulation of BCL2L1/Bcl-X (and probably other apoptotic genes); specifically inhibits the formation of proapoptotic isoforms such as Bcl-X(S); the activity is different from the established EJC assembly and function.
Histone deacetylase complex subunit SAP30 (SAP30, UniProt O75446). Involved in the functional recruitment of the Sin3-histone deacetylase complex (HDAC) to a specific subset of N-CoR corepressor complexes. Capable of transcription repression by N-CoR. Active in deacetylating core histone octamers (when in a complex) but inactive in deacetylating nucleosomal histones.
Paired amphipathic helix protein Sin3a (SIN3A, UniProt Q96ST3). Acts as a transcriptional repressor. Corepressor for REST. Interacts with MXI1 to repress MYC responsive genes and antagonize MYC oncogenic activities. Also interacts with MXD1-MAX heterodimers to repress transcription by tethering SIN3A to DNA. Acts cooperatively with OGT to repress transcription in parallel with histone deacetylation. Involved in he control of the circadian rhythms. Required for the transcriptional repression of circadian target genes, such as PER1, mediated by the large PER complex through histone deacetylation.